Ortholog: GTPase-activating protein and VPS9 domain-containing protein 1
KEGG ortholog K27566
Symbol: GAPVD1

Pathways:
Phagosome (map04145)

Functional classification:
KEGG Orthology (KO) > Brite Hierarchies > Protein families: genetic information processing > Membrane trafficking
Membrane trafficking > Endocytosis > Rab GTPases and associated proteins > Rab associated proteins

Genes in model organisms:
Homo sapiens (human): GAPVD1
Mus musculus (house mouse): Gapvd1
Drosophila melanogaster (fruit fly): Gapvd1
Caenorhabditis elegans (nematode): rme-6
Rattus norvegicus (rat): Gapvd1
Danio rerio (zebrafish): gapvd1

References:
Hunker CM et al. Rab5-activating protein 6, a novel endosomal protein with a role in endocytosis. Biochem Biophys Res Commun 340:967-75 (2006) PMID:16410077
